Automatic matches of the figure's words to Homo sapiens gene names (unchecked): CLU, PREP, PNP, PPAT, UMPS

Caption: A pathway map of purine and pyrimidine nucleotides synthesis. Purine and pyrimidine nucleotides are synthesized through the incorporation of a series of precursors such as glucose, glutamine, aspartic acid and glycine. PRPP is a precursor metabolite used in all nucleotide synthesis. The human gene names (derived from the UniProt database) of enzymes responsible for nucleotide synthesis are shown in blue. Abbreviation: PRPP (ribose 5-phosphate is converted to phosphoribosyl pyrophosphate), PRA (phosphoribosylamine), GAR (glycinamide ribonucleotide), FGAR (5ʹ-phosphoribosylformylglycinamide), FGAM (5ʹ-phosphoribosylformylglycinamidine), AIR (aminoimidazole ribotide), CAIR (carboxyaminoimidazole ribotide), SAICAR (5ʹ-phosphoribosyl-5ʹ-aminoimidazole-4ʹ-N-succinocarboxamide), AICAR (5ʹ-aminoimidazole-4ʹ-carboxamide 1-β-d-ribofuranoside), FAICAR (5ʹ-formamidoimidazole-4ʹ-carboxamide ribotide), IMP (inosine-5ʹ-monophosphate), XMP (xanthosine monophosphate), S-AMP (succinyl adenosine-5ʹ-monophosphate), AMP (adenosine 5ʹ-monophosphate).
Paper: SI-MOIRAI: a new method to identify and quantify the metabolic fate of nucleotides. Yoshiki Ikeda, et al. J Biochem. 2021 Dec;170(6):699-711. PMC9005057, F1
Pathway figure: SI-MOIRAI: a new method to identify and quantify the metabolic fate of nucleotides
